Pathway figure: Regulation of Submergence‐induced Enhanced Shoot Elongation in Oryza sativa L
Paper: Regulation of Submergence‐induced Enhanced Shoot Elongation in Oryza sativa L. WIM H. VRIEZEN, et al. Ann Bot. 2003 Jan 2;91(2):263-270. PMC4244991, F1

Caption: Fig. 1. The ethylene biosynthetic pathway. SAM, S‐adenosyl‐l‐methionine; MTA, 5′‐methylthioadenosine; ACC, 1‐aminocyclopropane‐1‐carboxylic acid; MACC, 1‐(malonyl)aminocyclopropane‐1‐carboxylic acid; GACC, 1‐(glutamyl)aminocyclopropane‐1‐carboxylic acid.
